Organism: Escherichia coli K-12 MG1655
General function: oxidoreductase activity, acting on CH-OH group of donors

## Gene Ontology
Function: flavin adenine dinucleotide binding; integral component of membrane; oxidoreductase activity, acting on CH-OH group of donors; plasma membrane

Protein: UPF0053 inner membrane protein YtfL (ytfL, b4218, UniProt P0AE45)